# EEF1A1 (eukaryotic translation elongation factor 1 alpha 1)

Organism: Homo sapiens
Source: CollecTRI2
Regulator class: candidate transcription cofactor
Content: signed links from curated resources and from text mining of abstracts (ExTRI2); counts in brackets are statements of an increase or a decrease

Activated targets (18):
- ABCB1 (ATP binding cassette subfamily B member 1): ExTRI2; PMID 34927791
- AKT1 (AKT serine/threonine kinase 1): ExTRI2 (2 up, 0 down); PMID 23628016, 22931638
- ALPK2 (alpha kinase 2): ExTRI2; PMID 24487064
- CCND1 (cyclin D1): ExTRI2; PMID 29079187, 37446017, 34500061
- E2F1 (E2F transcription factor 1): ExTRI2; PMID 28229942
- FARSB (phenylalanyl-tRNA synthetase subunit beta): ExTRI2; PMID 15109577
- GLB1 (galactosidase beta 1): ExTRI2; PMID 779653
- HGF (hepatocyte growth factor): ExTRI2; PMID 37973952
- HSF1 (heat shock transcription factor 1): ExTRI2; PMID 16554823
- HSPA4 (heat shock protein family A (Hsp70) member 4): ExTRI2 (2 up, 0 down); PMID 25233275
- IL6 (interleukin 6): ExTRI2 (6 up, 1 down); PMID 32636937, 37735116, 24487064
- KMT2D (lysine methyltransferase 2D): ExTRI2; PMID 31639400
- KMT2E (lysine methyltransferase 2E (inactive)): ExTRI2; PMID 31639400
- MDM2 (MDM2 proto-oncogene): ExTRI2 (2 up, 0 down); PMID 35439322, 33809929
- MTOR (mechanistic target of rapamycin kinase): ExTRI2; PMID 36123349
- SPHK1 (sphingosine kinase 1): ExTRI2 (7 up, 0 down); PMID 18263879, 20838377, 23939980
- SPHK2 (sphingosine kinase 2): ExTRI2; PMID 18263879
- TAS2R63P (taste 2 receptor member 63, pseudogene): ExTRI2; PMID 36123349

Repressed targets (13):
- NOS3 (nitric oxide synthase 3): ExTRI2 (1 up, 2 down); PMID 18688046
- MT1X (metallothionein 1X): ExTRI2; PMID 37735116
- A2M (alpha-2-macroglobulin): ExTRI2; PMID 37735116
- MIR122 (microRNA 122): ExTRI2 (0 up, 2 down); PMID 31561740
- CCNA2 (cyclin A2): ExTRI2; PMID 16828757
- VIP (vasoactive intestinal peptide): ExTRI2; PMID 37735116
- MT1E (metallothionein 1E): ExTRI2; PMID 37735116
- STC1 (stanniocalcin 1): ExTRI2; PMID 37735116
- GPNMB (glycoprotein nmb): ExTRI2; PMID 37735116
- SMAD4 (SMAD family member 4): ExTRI2 (0 up, 2 down); PMID 35318442
- CDKN1A (cyclin dependent kinase inhibitor 1A): ExTRI2; PMID 19471103
- CCL5 (C-C motif chemokine ligand 5): ExTRI2; PMID 37735116
- GDF15 (growth differentiation factor 15): ExTRI2; PMID 37735116

Targets with no sign in the literature, given a positive sign by the database's default rules (11):
- ACTA1 (actin alpha 1, skeletal muscle): TFactS
- CDH1 (cadherin 1): ExTRI2; PMID 24209753
- GDF10 (growth differentiation factor 10): ExTRI2; PMID 27356973
- GH1 (growth hormone 1): TFactS
- INS (insulin): ExTRI2; PMID 31374326
- MYC (MYC proto-oncogene, bHLH transcription factor): ExTRI2; PMID 37446017
- MYH6 (myosin heavy chain 6): TFactS
- NANOG (Nanog homeobox): ExTRI2; PMID 36437464
- POU5F1 (POU class 5 homeobox 1): ExTRI2; PMID 36437464
- PPP3CC (protein phosphatase 3 catalytic subunit gamma): ExTRI2; PMID 18201382
- TP53 (tumor protein p53): ExTRI2; PMID 23799104
